N-(2-hydroxybenzoyl)tyramine
Rattus norvegicus, Comparative Toxicogenomics Database, MeSH C521850

Interactions in context:
- N-(2-hydroxybenzoyl)tyramine inhibits the reaction [Carrageenan results in increased expression of IL1B protein] (PMID 23872256)
- N-(2-hydroxybenzoyl)tyramine inhibits the reaction [Carrageenan results in increased activity of MPO protein] (PMID 23872256)
- N-(2-hydroxybenzoyl)tyramine inhibits the reaction [Carrageenan results in increased expression of TNF protein] (PMID 23872256)
